Curated chemical-gene interactions, Comparative Toxicogenomics Database
Organism: organism not stated

Interactions in context:
- [the compound binds to Copper] which results in increased degradation of APP protein modified form (PMID 17680773)

Compound: 5-methyl-1,10-phenanthroline (MeSH C017518)
